Regan2020 - Adhesion_CIP_Migration_CellCycle_Apoptosis_v2 (SBML model, repository sybila/biodivine-boolean-models) (part 2 of 2)

- FoxM1: level 1 if YAP = 0 and Myc = 0 and Cdc25A = 0 and CyclinB = 1 and Plk1 = 1 and Cdk1 = 1 or YAP = 0 and Myc = 0 and Cdc25A = 1 and CyclinA = 0 and CyclinB = 1 and Plk1 = 1 and Cdk1 = 1 or YAP = 0 and Myc = 0 and Cdc25A = 1 and CyclinA = 1 and CyclinB = 0 and Cdc25B = 1 or YAP = 0 and Myc = 0 and Cdc25A = 1 and CyclinA = 1 and CyclinB = 1 and Cdc25B = 0 and Plk1 = 1 and Cdk1 = 1 or YAP = 0 and Myc = 0 and Cdc25A = 1 and CyclinA = 1 and CyclinB = 1 and Cdc25B = 1 or YAP = 0 and Myc = 1 and CyclinE = 0 and Cdc25A = 0 and CyclinB = 1 and Plk1 = 1 and Cdk1 = 1 or YAP = 0 and Myc = 1 and CyclinE = 0 and Cdc25A = 1 and CyclinA = 0 and CyclinB = 1 and Plk1 = 1 and Cdk1 = 1 or YAP = 0 and Myc = 1 and CyclinE = 0 and Cdc25A = 1 and CyclinA = 1 and CyclinB = 0 and Cdc25B = 1 or YAP = 0 and Myc = 1 and CyclinE = 0 and Cdc25A = 1 and CyclinA = 1 and CyclinB = 1 and Cdc25B = 0 and Plk1 = 1 and Cdk1 = 1 or YAP = 0 and Myc = 1 and CyclinE = 0 and Cdc25A = 1 and CyclinA = 1 and CyclinB = 1 and Cdc25B = 1 or YAP = 0 and Myc = 1 and CyclinE = 1 or YAP = 1 and CyclinE = 0 and Cdc25A = 0 and CyclinB = 1 and Plk1 = 1 and Cdk1 = 1 or YAP = 1 and CyclinE = 0 and Cdc25A = 1 and CyclinA = 0 and CyclinB = 1 and Plk1 = 1 and Cdk1 = 1 or YAP = 1 and CyclinE = 0 and Cdc25A = 1 and CyclinA = 1 and CyclinB = 0 and Cdc25B = 1 or YAP = 1 and CyclinE = 0 and Cdc25A = 1 and CyclinA = 1 and CyclinB = 1 and Cdc25B = 0 and Plk1 = 1 and Cdk1 = 1 or YAP = 1 and CyclinE = 0 and Cdc25A = 1 and CyclinA = 1 and CyclinB = 1 and Cdc25B = 1 or YAP = 1 and CyclinE = 1; otherwise 0
   inputs: YAP (activates), Myc (activates), CyclinE (activates), Cdc25A (activates), CyclinA (activates), CyclinB (activates), Cdc25B (activates), Plk1 (activates), Cdk1 (activates)
- Cdc25A: level 1 if GSK3 = 0 and pRB = 0 and E2F1 = 0 and CyclinE = 0 and FoxM1 = 1 and CyclinA = 0 and CyclinB = 0 and Cdh1 = 0 and CHK1 = 0 or GSK3 = 0 and pRB = 0 and E2F1 = 0 and CyclinE = 0 and FoxM1 = 1 and CyclinA = 0 and CyclinB = 1 and Cdk1 = 0 and Cdh1 = 0 and CHK1 = 0 or GSK3 = 0 and pRB = 0 and E2F1 = 0 and CyclinE = 0 and FoxM1 = 1 and CyclinA = 0 and CyclinB = 1 and Cdk1 = 1 and Cdh1 = 0 or GSK3 = 0 and pRB = 0 and E2F1 = 0 and CyclinE = 0 and FoxM1 = 1 and CyclinA = 1 and Cdh1 = 0 or GSK3 = 0 and pRB = 0 and E2F1 = 0 and CyclinE = 1 and FoxM1 = 1 and Cdh1 = 0 or GSK3 = 0 and pRB = 0 and E2F1 = 1 and CyclinE = 0 and FoxM1 = 0 and CyclinA = 0 and CyclinB = 0 and Cdh1 = 0 and CHK1 = 0 or GSK3 = 0 and pRB = 0 and E2F1 = 1 and CyclinE = 0 and FoxM1 = 0 and CyclinA = 0 and CyclinB = 1 and Cdk1 = 0 and Cdh1 = 0 and CHK1 = 0 or GSK3 = 0 and pRB = 0 and E2F1 = 1 and CyclinE = 0 and FoxM1 = 0 and CyclinA = 0 and CyclinB = 1 and Cdk1 = 1 and Cdh1 = 0 or GSK3 = 0 and pRB = 0 and E2F1 = 1 and CyclinE = 0 and FoxM1 = 0 and CyclinA = 1 and Cdh1 = 0 or GSK3 = 0 and pRB = 0 and E2F1 = 1 and CyclinE = 0 and FoxM1 = 1 and CyclinA = 0 and CyclinB = 0 and CHK1 = 0 or GSK3 = 0 and pRB = 0 and E2F1 = 1 and CyclinE = 0 and FoxM1 = 1 and CyclinA = 0 and CyclinB = 1 and Cdk1 = 0 and CHK1 = 0 or GSK3 = 0 and pRB = 0 and E2F1 = 1 and CyclinE = 0 and FoxM1 = 1 and CyclinA = 0 and CyclinB = 1 and Cdk1 = 1 or GSK3 = 0 and pRB = 0 and E2F1 = 1 and CyclinE = 0 and FoxM1 = 1 and CyclinA = 1 or GSK3 = 0 and pRB = 0 and E2F1 = 1 and CyclinE = 1 and FoxM1 = 0 and Cdh1 = 0 or GSK3 = 0 and pRB = 0 and E2F1 = 1 and CyclinE = 1 and FoxM1 = 1 or GSK3 = 0 and pRB = 1 and CyclinE = 0 and FoxM1 = 1 and CyclinA = 0 and CyclinB = 0 and Cdh1 = 0 and CHK1 = 0 or GSK3 = 0 and pRB = 1 and CyclinE = 0 and FoxM1 = 1 and CyclinA = 0 and CyclinB = 1 and Cdk1 = 0 and Cdh1 = 0 and CHK1 = 0 or GSK3 = 0 and pRB = 1 and CyclinE = 0 and FoxM1 = 1 and CyclinA = 0 and CyclinB = 1 and Cdk1 = 1 and Cdh1 = 0 or GSK3 = 0 and pRB = 1 and CyclinE = 0 and FoxM1 = 1 and CyclinA = 1 and Cdh1 = 0 or GSK3 = 0 and pRB = 1 and CyclinE = 1 and FoxM1 = 1 and Cdh1 = 0 or GSK3 = 1 and pRB = 0 and E2F1 = 0 and CyclinE = 0 and FoxM1 = 1 and CyclinA = 0 and CyclinB = 1 and Cdk1 = 1 and Cdh1 = 0 or GSK3 = 1 and pRB = 0 and E2F1 = 0 and CyclinE = 0 and FoxM1 = 1 and CyclinA = 1 and Cdh1 = 0 or GSK3 = 1 and pRB = 0 and E2F1 = 0 and CyclinE = 1 and FoxM1 = 1 and Cdh1 = 0 or GSK3 = 1 and pRB = 0 and E2F1 = 1 and CyclinE = 0 and FoxM1 = 0 and CyclinA = 0 and CyclinB = 1 and Cdk1 = 1 and Cdh1 = 0 or GSK3 = 1 and pRB = 0 and E2F1 = 1 and CyclinE = 0 and FoxM1 = 0 and CyclinA = 1 and Cdh1 = 0 or GSK3 = 1 and pRB = 0 and E2F1 = 1 and CyclinE = 0 and FoxM1 = 1 and CyclinA = 0 and CyclinB = 1 and Cdk1 = 1 or GSK3 = 1 and pRB = 0 and E2F1 = 1 and CyclinE = 0 and FoxM1 = 1 and CyclinA = 1 or GSK3 = 1 and pRB = 0 and E2F1 = 1 and CyclinE = 1 and FoxM1 = 0 and Cdh1 = 0 or GSK3 = 1 and pRB = 0 and E2F1 = 1 and CyclinE = 1 and FoxM1 = 1 or GSK3 = 1 and pRB = 1 and CyclinE = 0 and FoxM1 = 1 and CyclinA = 0 and CyclinB = 1 and Cdk1 = 1 and Cdh1 = 0 or GSK3 = 1 and pRB = 1 and CyclinE = 0 and FoxM1 = 1 and CyclinA = 1 and Cdh1 = 0 or GSK3 = 1 and pRB = 1 and CyclinE = 1 and FoxM1 = 1 and Cdh1 = 0; otherwise 0
   inputs: GSK3 (inhibits), pRB (inhibits), E2F1 (activates), CyclinE (activates), FoxM1 (activates), CyclinA (activates), CyclinB (activates), Cdk1 (activates), Cdh1 (inhibits), CHK1 (inhibits)
- CyclinA: level 1 if CyclinA_mRNA = 1 and Emi1 = 0 and Cdc25A = 0 and CyclinA = 1 and UbcH10 = 0 and pAPC = 0 and Cdh1 = 0 or CyclinA_mRNA = 1 and Emi1 = 0 and Cdc25A = 1 and pAPC = 0 and Cdh1 = 0 or CyclinA_mRNA = 1 and Emi1 = 1 and Cdc25A = 0 and CyclinA = 1 and UbcH10 = 0 and pAPC = 0 or CyclinA_mRNA = 1 and Emi1 = 1 and Cdc25A = 0 and CyclinA = 1 and UbcH10 = 1 and pAPC = 0 and Cdh1 = 0 or CyclinA_mRNA = 1 and Emi1 = 1 and Cdc25A = 1 and pAPC = 0; otherwise 0
   inputs: CyclinA_mRNA (activates), Emi1 (activates), Cdc25A (activates), CyclinA (activates), UbcH10 (inhibits), pAPC (inhibits), Cdh1 (inhibits)
- Wee1: level 1 if CyclinA = 0 and CyclinB = 0 and Replication = 0 and CHK1 = 1 and Casp3 = 0 or CyclinA = 0 and CyclinB = 0 and Replication = 1 and Casp3 = 0 or CyclinA = 0 and CyclinB = 1 and Cdk1 = 0 and Replication = 0 and CHK1 = 1 and Casp3 = 0 or CyclinA = 0 and CyclinB = 1 and Cdk1 = 0 and Replication = 1 and Casp3 = 0 or CyclinA = 1 and CyclinB = 0 and Plk1 = 0 and Replication = 0 and CHK1 = 1 and Casp3 = 0 or CyclinA = 1 and CyclinB = 0 and Plk1 = 0 and Replication = 1 and Casp3 = 0 or CyclinA = 1 and CyclinB = 0 and Plk1 = 1 and Cdk1 = 0 and Replication = 0 and CHK1 = 1 and Casp3 = 0 or CyclinA = 1 and CyclinB = 0 and Plk1 = 1 and Cdk1 = 0 and Replication = 1 and Casp3 = 0 or CyclinA = 1 and CyclinB = 0 and Plk1 = 1 and Cdk1 = 1 and CHK1 = 1 and Casp3 = 0 or CyclinA = 1 and CyclinB = 1 and Cdk1 = 0 and Replication = 0 and CHK1 = 1 and Casp3 = 0 or CyclinA = 1 and CyclinB = 1 and Cdk1 = 0 and Replication = 1 and Casp3 = 0; otherwise 0
   inputs: CyclinA (inhibits), CyclinB (inhibits), Plk1 (inhibits), Cdk1 (inhibits), Replication (activates), CHK1 (activates), Casp3 (inhibits)
- UbcH10: level 1 if CyclinA = 0 and UbcH10 = 0 and Cdh1 = 0 or CyclinA = 0 and UbcH10 = 1 and CyclinB = 0 and Cdc20 = 0 and Cdh1 = 0 or CyclinA = 0 and UbcH10 = 1 and CyclinB = 0 and Cdc20 = 1 or CyclinA = 0 and UbcH10 = 1 and CyclinB = 1 or CyclinA = 1 and UbcH10 = 0 and Cdh1 = 0 or CyclinA = 1 and UbcH10 = 1; otherwise 0
   inputs: CyclinA (activates), UbcH10 (activates), CyclinB (activates), Cdc20 (activates), Cdh1 (inhibits)
- CyclinB: level 1 if FoxO3 = 0 and FoxM1 = 1 and pAPC = 0 and Cdh1 = 0 or FoxO3 = 0 and FoxM1 = 1 and pAPC = 1 and Cdc20 = 0 and Cdh1 = 0 or FoxO3 = 1 and FoxM1 = 0 and CyclinB = 1 and pAPC = 0 and Cdh1 = 0 or FoxO3 = 1 and FoxM1 = 0 and CyclinB = 1 and pAPC = 1 and Cdc20 = 0 and Cdh1 = 0 or FoxO3 = 1 and FoxM1 = 1 and pAPC = 0 and Cdh1 = 0 or FoxO3 = 1 and FoxM1 = 1 and pAPC = 1 and Cdc20 = 0 and Cdh1 = 0; otherwise 0
   inputs: FoxO3 (activates), FoxM1 (activates), CyclinB (activates), pAPC (inhibits), Cdc20 (inhibits), Cdh1 (inhibits)
- Cdc25B: level 1 if FoxM1 = 1 and f4N_DNA = 1; otherwise 0
   inputs: FoxM1 (activates), f4N_DNA (activates)
- Plk1: level 1 if FoxM1 = 0 and Cdc25A = 0 and CyclinB = 1 and Cdk1 = 1 and Cdh1 = 0 and Plk1_H = 1 or FoxM1 = 0 and Cdc25A = 1 and CyclinA = 0 and CyclinB = 1 and Cdk1 = 1 and Cdh1 = 0 and Plk1_H = 1 or FoxM1 = 0 and Cdc25A = 1 and CyclinA = 1 and Wee1 = 0 and Cdh1 = 0 and Plk1_H = 1 or FoxM1 = 0 and Cdc25A = 1 and CyclinA = 1 and Wee1 = 1 and CyclinB = 1 and Cdk1 = 1 and Cdh1 = 0 and Plk1_H = 1 or FoxM1 = 1 and Cdc25A = 0 and CyclinB = 1 and Cdk1 = 1 and Cdh1 = 0 or FoxM1 = 1 and Cdc25A = 1 and CyclinA = 0 and CyclinB = 1 and Cdk1 = 1 and Cdh1 = 0 or FoxM1 = 1 and Cdc25A = 1 and CyclinA = 1 and Wee1 = 0 and Cdh1 = 0 or FoxM1 = 1 and Cdc25A = 1 and CyclinA = 1 and Wee1 = 1 and CyclinB = 1 and Cdk1 = 1 and Cdh1 = 0; otherwise 0
   inputs: FoxM1 (activates), Cdc25A (activates), CyclinA (activates), Wee1 (inhibits), CyclinB (activates), Cdk1 (activates), Cdh1 (inhibits), Plk1_H (activates)
- Cdc25C: level 1 if CyclinB = 0 and Cdc25B = 1 and Plk1 = 1 and CHK1 = 0 and f4N_DNA = 1 or CyclinB = 1 and Cdc25B = 0 and Plk1 = 1 and Cdk1 = 1 and f4N_DNA = 1 or CyclinB = 1 and Cdc25B = 1 and Plk1 = 1 and Cdk1 = 0 and CHK1 = 0 and f4N_DNA = 1 or CyclinB = 1 and Cdc25B = 1 and Plk1 = 1 and Cdk1 = 1 and f4N_DNA = 1; otherwise 0
   inputs: CyclinB (activates), Cdc25B (activates), Plk1 (activates), Cdk1 (activates), CHK1 (inhibits), f4N_DNA (activates)
- Cdk1: level 1 if Wee1 = 0 and CyclinB = 1 and Cdc25C = 1 and Cdk1 = 0 and CHK1 = 0 or Wee1 = 0 and CyclinB = 1 and Cdc25C = 1 and Cdk1 = 1 or Wee1 = 1 and CyclinB = 1 and Cdc25C = 1 and CHK1 = 0; otherwise 0
   inputs: Wee1 (inhibits), CyclinB (activates), Cdc25C (activates), Cdk1 (activates), CHK1 (inhibits)
- pAPC: level 1 if CyclinB = 0 and pAPC = 1 and Cdc20 = 1 or CyclinB = 1 and Plk1 = 0 and Cdk1 = 0 and pAPC = 1 and Cdc20 = 1 or CyclinB = 1 and Plk1 = 0 and Cdk1 = 1 and pAPC = 1 or CyclinB = 1 and Plk1 = 1 and Cdk1 = 0 and pAPC = 1 and Cdc20 = 1 or CyclinB = 1 and Plk1 = 1 and Cdk1 = 1; otherwise 0
   inputs: CyclinB (activates), Plk1 (activates), Cdk1 (activates), pAPC (activates), Cdc20 (activates)
- Cdc20: level 1 if Emi1 = 0 and CyclinA = 0 and CyclinB = 0 and pAPC = 1 and Cdh1 = 0 or Emi1 = 0 and CyclinA = 0 and CyclinB = 1 and Cdk1 = 0 and pAPC = 1 and Cdh1 = 0 or Emi1 = 0 and CyclinA = 0 and CyclinB = 1 and Cdk1 = 1 and pAPC = 1 and Cdh1 = 0 and Mad2 = 0 or Emi1 = 0 and CyclinA = 1 and pAPC = 1 and Cdh1 = 0 and Mad2 = 0; otherwise 0
   inputs: Emi1 (inhibits), CyclinA (inhibits), CyclinB (inhibits), Cdk1 (inhibits), pAPC (activates), Cdh1 (inhibits), Mad2 (inhibits)
- Cdh1: level 1 if Emi1 = 0 and Cdc25A = 0 and CyclinB = 0 or Emi1 = 0 and Cdc25A = 0 and CyclinB = 1 and Cdk1 = 0 or Emi1 = 0 and Cdc25A = 1 and CyclinA = 0 and CyclinB = 0 or Emi1 = 0 and Cdc25A = 1 and CyclinA = 0 and CyclinB = 1 and Cdk1 = 0 or Emi1 = 1 and CyclinA = 0 and CyclinB = 0 or Emi1 = 1 and CyclinA = 0 and CyclinB = 1 and Cdk1 = 0; otherwise 0
   inputs: Emi1 (inhibits), Cdc25A (inhibits), CyclinA (inhibits), CyclinB (inhibits), Cdk1 (inhibits)
- Replication: level 1 if E2F1 = 0 and Pre_RC = 1 and Cdc25A = 1 and CyclinA = 1 and Replication = 1 and f4N_DNA = 0 and CAD = 0 or E2F1 = 1 and CyclinE = 0 and Pre_RC = 1 and Cdc25A = 1 and CyclinA = 1 and Replication = 1 and CAD = 0 or E2F1 = 1 and CyclinE = 1 and Pre_RC = 1 and Cdc25A = 1 and CAD = 0; otherwise 0
   inputs: E2F1 (activates), CyclinE (activates), Pre_RC (activates), Cdc25A (activates), CyclinA (activates), Replication (activates), f4N_DNA (inhibits), CAD (inhibits)
- ATR: level 1 if Replication = 1; otherwise 0
   inputs: Replication (activates)
- CHK1: level 1 if ATR = 1; otherwise 0
   inputs: ATR (activates)
- f4N_DNA: level 1 if Pre_RC = 0 and Replication = 0 and f4N_DNA = 1 and Cytokinesis = 0 and CAD = 0 or Pre_RC = 0 and Replication = 1 and f4N_DNA = 1 and CAD = 0 or Pre_RC = 1 and CyclinA = 0 and Replication = 0 and f4N_DNA = 1 and Cytokinesis = 0 and CAD = 0 or Pre_RC = 1 and CyclinA = 0 and Replication = 1 and f4N_DNA = 1 and CAD = 0 or Pre_RC = 1 and CyclinA = 1 and Replication = 0 and f4N_DNA = 1 and Cytokinesis = 0 and CAD = 0 or Pre_RC = 1 and CyclinA = 1 and Replication = 1 and CAD = 0; otherwise 0
   inputs: Pre_RC (activates), CyclinA (activates), Replication (activates), f4N_DNA (activates), Cytokinesis (inhibits), CAD (inhibits)
- U_Kinetochores: level 1 if CyclinB = 0 and Cdh1 = 0 and f4N_DNA = 1 and U_Kinetochores = 1 and A_Kinetochores = 0 or CyclinB = 1 and Cdk1 = 0 and Cdh1 = 0 and f4N_DNA = 1 and U_Kinetochores = 1 and A_Kinetochores = 0 or CyclinB = 1 and Cdk1 = 1 and Cdh1 = 0 and f4N_DNA = 1 and A_Kinetochores = 0; otherwise 0
   inputs: CyclinB (activates), Cdk1 (activates), Cdh1 (inhibits), f4N_DNA (activates), U_Kinetochores (activates), A_Kinetochores (inhibits)
- Mad2: level 1 if U_Kinetochores = 1 and A_Kinetochores = 0; otherwise 0
   inputs: U_Kinetochores (activates), A_Kinetochores (inhibits)
- A_Kinetochores: level 1 if Src = 0 and pAPC = 0 and Cdh1 = 0 and f4N_DNA = 1 and A_Kinetochores = 1 or Src = 0 and pAPC = 1 and Cdc20 = 0 and Cdh1 = 0 and f4N_DNA = 1 and A_Kinetochores = 1 or Src = 1 and CyclinB = 0 and pAPC = 0 and Cdh1 = 0 and f4N_DNA = 1 and A_Kinetochores = 1 or Src = 1 and CyclinB = 0 and pAPC = 1 and Cdc20 = 0 and Cdh1 = 0 and f4N_DNA = 1 and A_Kinetochores = 1 or Src = 1 and CyclinB = 1 and Plk1 = 0 and pAPC = 0 and Cdh1 = 0 and f4N_DNA = 1 and A_Kinetochores = 1 or Src = 1 and CyclinB = 1 and Plk1 = 0 and pAPC = 1 and Cdc20 = 0 and Cdh1 = 0 and f4N_DNA = 1 and A_Kinetochores = 1 or Src = 1 and CyclinB = 1 and Plk1 = 1 and Cdk1 = 0 and pAPC = 0 and Cdh1 = 0 and f4N_DNA = 1 and A_Kinetochores = 1 or Src = 1 and CyclinB = 1 and Plk1 = 1 and Cdk1 = 0 and pAPC = 1 and Cdc20 = 0 and Cdh1 = 0 and f4N_DNA = 1 and A_Kinetochores = 1 or Src = 1 and CyclinB = 1 and Plk1 = 1 and Cdk1 = 1 and pAPC = 0 and Cdh1 = 0 and f4N_DNA = 1 and U_Kinetochores = 0 and A_Kinetochores = 1 or Src = 1 and CyclinB = 1 and Plk1 = 1 and Cdk1 = 1 and pAPC = 0 and Cdh1 = 0 and f4N_DNA = 1 and U_Kinetochores = 1 or Src = 1 and CyclinB = 1 and Plk1 = 1 and Cdk1 = 1 and pAPC = 1 and Cdc20 = 0 and Cdh1 = 0 and f4N_DNA = 1 and U_Kinetochores = 0 and A_Kinetochores = 1 or Src = 1 and CyclinB = 1 and Plk1 = 1 and Cdk1 = 1 and pAPC = 1 and Cdc20 = 0 and Cdh1 = 0 and f4N_DNA = 1 and U_Kinetochores = 1; otherwise 0
   inputs: Src (activates), CyclinB (activates), Plk1 (activates), Cdk1 (activates), pAPC (inhibits), Cdc20 (inhibits), Cdh1 (inhibits), f4N_DNA (activates), U_Kinetochores (activates), A_Kinetochores (activates)
- Plk1_H: level 1 if FoxO3 = 0 and FoxO1 = 0 and FoxM1 = 1 and Plk1 = 1 and Plk1_H = 1 or FoxO3 = 0 and FoxO1 = 1 and FoxM1 = 1 and Plk1 = 1 or FoxO3 = 1 and FoxM1 = 1 and Plk1 = 1; otherwise 0
   inputs: FoxO3 (activates), FoxO1 (activates), FoxM1 (activates), Plk1 (activates), Plk1_H (activates)
- Ect2: level 1 if Cdh1 = 1 and f4N_DNA = 1 and U_Kinetochores = 0 and A_Kinetochores = 0 and Plk1_H = 1; otherwise 0
   inputs: Cdh1 (activates), f4N_DNA (activates), U_Kinetochores (inhibits), A_Kinetochores (inhibits), Plk1_H (activates)
- Cytokinesis: level 1 if FAK = 1 and Src = 1 and Ect2 = 1; otherwise 0
   inputs: FAK (activates), Src (activates), Ect2 (activates)
- DR4_5: level 1 if Trail = 1; otherwise 0
   inputs: Trail (activates)
- Casp8: level 1 if DR4_5 = 0 and Casp3 = 1 or DR4_5 = 1; otherwise 0
   inputs: DR4_5 (activates), Casp3 (activates)
- Casp2: level 1 if CyclinB = 0 and U_Kinetochores = 0 and Casp3 = 1 or CyclinB = 0 and U_Kinetochores = 1 and Mad2 = 0 and Casp3 = 1 or CyclinB = 0 and U_Kinetochores = 1 and Mad2 = 1 or CyclinB = 1 and Cdk1 = 0 and U_Kinetochores = 0 and Casp3 = 1 or CyclinB = 1 and Cdk1 = 0 and U_Kinetochores = 1 and Mad2 = 0 and Casp3 = 1 or CyclinB = 1 and Cdk1 = 0 and U_Kinetochores = 1 and Mad2 = 1 or CyclinB = 1 and Cdk1 = 1 and Casp3 = 1; otherwise 0
   inputs: CyclinB (inhibits), Cdk1 (inhibits), U_Kinetochores (activates), Mad2 (activates), Casp3 (activates)
- MCL_1: level 1 if ERK = 0 and AKT_B = 0 and GSK3 = 0 and CyclinB = 0 and Casp2 = 0 and Casp3 = 0 or ERK = 0 and AKT_B = 0 and GSK3 = 0 and CyclinB = 1 and Cdk1 = 0 and Casp2 = 0 and Casp3 = 0 or ERK = 0 and AKT_B = 0 and GSK3 = 0 and CyclinB = 1 and Cdk1 = 1 and U_Kinetochores = 0 and Casp2 = 0 and Casp3 = 0 or ERK = 0 and AKT_B = 1 and GSK3 = 0 and CyclinB = 0 and Casp2 = 0 and Casp3 = 0 or ERK = 0 and AKT_B = 1 and GSK3 = 0 and CyclinB = 1 and Cdk1 = 0 and Casp2 = 0 and Casp3 = 0 or ERK = 0 and AKT_B = 1 and GSK3 = 0 and CyclinB = 1 and Cdk1 = 1 and U_Kinetochores = 0 and Casp2 = 0 and Casp3 = 0 or ERK = 0 and AKT_B = 1 and GSK3 = 1 and E2F1 = 0 and CyclinB = 0 and Casp2 = 0 and Casp3 = 0 or ERK = 0 and AKT_B = 1 and GSK3 = 1 and E2F1 = 0 and CyclinB = 1 and Cdk1 = 0 and Casp2 = 0 and Casp3 = 0 or ERK = 0 and AKT_B = 1 and GSK3 = 1 and E2F1 = 0 and CyclinB = 1 and Cdk1 = 1 and U_Kinetochores = 0 and Casp2 = 0 and Casp3 = 0 or ERK = 1 and AKT_B = 0 and GSK3 = 0 and CyclinB = 0 and Casp2 = 0 and Casp3 = 0 or ERK = 1 and AKT_B = 0 and GSK3 = 0 and CyclinB = 1 and Cdk1 = 0 and Casp2 = 0 and Casp3 = 0 or ERK = 1 and AKT_B = 0 and GSK3 = 0 and CyclinB = 1 and Cdk1 = 1 and U_Kinetochores = 0 and Casp2 = 0 and Casp3 = 0 or ERK = 1 and AKT_B = 1 and CyclinB = 0 and Casp2 = 0 and Casp3 = 0 or ERK = 1 and AKT_B = 1 and CyclinB = 1 and Cdk1 = 0 and Casp2 = 0 and Casp3 = 0 or ERK = 1 and AKT_B = 1 and CyclinB = 1 and Cdk1 = 1 and U_Kinetochores = 0 and Casp2 = 0 and Casp3 = 0; otherwise 0
   inputs: ERK (activates), AKT_B (activates), GSK3 (inhibits), E2F1 (inhibits), CyclinB (inhibits), Cdk1 (inhibits), U_Kinetochores (inhibits), Casp2 (inhibits), Casp3 (inhibits)
- BCLXL: level 1 if CyclinB = 0 and Plk1 = 0 and U_Kinetochores = 0 and BCL2 = 0 and BAD = 0 and Casp3 = 0 or CyclinB = 0 and Plk1 = 0 and U_Kinetochores = 0 and BCL2 = 1 and Casp3 = 0 or CyclinB = 0 and Plk1 = 0 and U_Kinetochores = 1 and MCL_1 = 1 and BCL2 = 1 and Casp3 = 0 or CyclinB = 0 and Plk1 = 1 and BCL2 = 0 and BAD = 0 and Casp3 = 0 or CyclinB = 0 and Plk1 = 1 and BCL2 = 1 and Casp3 = 0 or CyclinB = 1 and Plk1 = 0 and Cdk1 = 0 and U_Kinetochores = 0 and BCL2 = 0 and BAD = 0 and Casp3 = 0 or CyclinB = 1 and Plk1 = 0 and Cdk1 = 0 and U_Kinetochores = 0 and BCL2 = 1 and Casp3 = 0 or CyclinB = 1 and Plk1 = 0 and Cdk1 = 0 and U_Kinetochores = 1 and MCL_1 = 1 and BCL2 = 1 and Casp3 = 0 or CyclinB = 1 and Plk1 = 0 and Cdk1 = 1 and U_Kinetochores = 0 and BCL2 = 0 and BAD = 0 and Casp3 = 0 or CyclinB = 1 and Plk1 = 0 and Cdk1 = 1 and U_Kinetochores = 0 and BCL2 = 1 and Casp3 = 0 or CyclinB = 1 and Plk1 = 1 and Cdk1 = 0 and BCL2 = 0 and BAD = 0 and Casp3 = 0 or CyclinB = 1 and Plk1 = 1 and Cdk1 = 0 and BCL2 = 1 and Casp3 = 0 or CyclinB = 1 and Plk1 = 1 and Cdk1 = 1 and U_Kinetochores = 0 and BCL2 = 0 and BAD = 0 and Casp3 = 0 or CyclinB = 1 and Plk1 = 1 and Cdk1 = 1 and U_Kinetochores = 0 and BCL2 = 1 and Casp3 = 0 or CyclinB = 1 and Plk1 = 1 and Cdk1 = 1 and U_Kinetochores = 1 and MCL_1 = 1 and BCL2 = 1 and Casp3 = 0; otherwise 0
   inputs: CyclinB (inhibits), Plk1 (activates), Cdk1 (inhibits), U_Kinetochores (inhibits), MCL_1 (activates), BCL2 (activates), BAD (inhibits), Casp3 (inhibits)
- BCL2: level 1 if CyclinB = 0 and Plk1 = 0 and U_Kinetochores = 0 and BAD = 0 and BIK = 0 and BIM = 0 and Casp3 = 0 or CyclinB = 0 and Plk1 = 0 and U_Kinetochores = 1 and MCL_1 = 1 and BCLXL = 1 and BAD = 0 and BIK = 0 and BIM = 0 and Casp3 = 0 or CyclinB = 0 and Plk1 = 1 and BAD = 0 and BIK = 0 and BIM = 0 and Casp3 = 0 or CyclinB = 1 and Plk1 = 0 and U_Kinetochores = 0 and BAD = 0 and BIK = 0 and BIM = 0 and Casp3 = 0 or CyclinB = 1 and Plk1 = 0 and U_Kinetochores = 1 and MCL_1 = 1 and BCLXL = 1 and BAD = 0 and BIK = 0 and BIM = 0 and Casp3 = 0 or CyclinB = 1 and Plk1 = 1 and Cdk1 = 0 and BAD = 0 and BIK = 0 and BIM = 0 and Casp3 = 0 or CyclinB = 1 and Plk1 = 1 and Cdk1 = 1 and U_Kinetochores = 0 and BAD = 0 and BIK = 0 and BIM = 0 and Casp3 = 0 or CyclinB = 1 and Plk1 = 1 and Cdk1 = 1 and U_Kinetochores = 1 and MCL_1 = 0 and BCLXL = 1 and BAD = 0 and BIK = 0 and BIM = 0 and Casp3 = 0 or CyclinB = 1 and Plk1 = 1 and Cdk1 = 1 and U_Kinetochores = 1 and MCL_1 = 1 and BAD = 0 and BIK = 0 and BIM = 0 and Casp3 = 0; otherwise 0
   inputs: CyclinB (inhibits), Plk1 (activates), Cdk1 (inhibits), U_Kinetochores (inhibits), MCL_1 (activates), BCLXL (activates), BAD (inhibits), BIK (inhibits), BIM (inhibits), Casp3 (inhibits)
- BAD: level 1 if ERK = 0 and AKT_B = 0 and AKT_H = 0 and S6K = 0 or ERK = 0 and AKT_B = 0 and AKT_H = 0 and S6K = 1 and Casp8 = 0 and Casp3 = 1 or ERK = 0 and AKT_B = 0 and AKT_H = 0 and S6K = 1 and Casp8 = 1 or ERK = 0 and AKT_B = 0 and AKT_H = 1 and Casp8 = 0 and Casp3 = 1 or ERK = 0 and AKT_B = 0 and AKT_H = 1 and Casp8 = 1 or ERK = 0 and AKT_B = 1 and AKT_H = 0 and Casp8 = 0 and Casp3 = 1 or ERK = 0 and AKT_B = 1 and AKT_H = 0 and Casp8 = 1 or ERK = 0 and AKT_B = 1 and AKT_H = 1 and Casp3 = 1 or ERK = 1 and AKT_B = 0 and AKT_H = 0 and Casp8 = 0 and Casp3 = 1 or ERK = 1 and AKT_B = 0 and AKT_H = 0 and Casp8 = 1 or ERK = 1 and AKT_B = 0 and AKT_H = 1 and Casp3 = 1 or ERK = 1 and AKT_B = 1 and AKT_H = 0 and S6K = 0 and Casp8 = 0 and Casp3 = 1 or ERK = 1 and AKT_B = 1 and AKT_H = 0 and S6K = 0 and Casp8 = 1 or ERK = 1 and AKT_B = 1 and AKT_H = 0 and S6K = 1 and Casp3 = 1 or ERK = 1 and AKT_B = 1 and AKT_H = 1 and Casp3 = 1; otherwise 0
   inputs: ERK (inhibits), AKT_B (inhibits), AKT_H (inhibits), S6K (inhibits), Casp8 (activates), Casp3 (activates)
- BIK: level 1 if MCL_1 = 0 and BCLXL = 0 and BCL2 = 0; otherwise 0
   inputs: MCL_1 (inhibits), BCLXL (inhibits), BCL2 (inhibits)
- BIM: level 1 if ERK = 0 and FoxO3 = 1 and GSK3 = 1 and MCL_1 = 0 and BCLXL = 0 and BCL2 = 0; otherwise 0
   inputs: ERK (inhibits), FoxO3 (activates), GSK3 (activates), MCL_1 (inhibits), BCLXL (inhibits), BCL2 (inhibits)
- BID: level 1 if Casp8 = 0 and Casp2 = 1 and MCL_1 = 0 and BCLXL = 0 and BCL2 = 0 or Casp8 = 1; otherwise 0
   inputs: Casp8 (activates), Casp2 (activates), MCL_1 (inhibits), BCLXL (inhibits), BCL2 (inhibits)
- BAK: level 1 if MCL_1 = 0 and BCLXL = 0 and BIK = 0 and BIM = 0 and BID = 1 or MCL_1 = 0 and BCLXL = 0 and BIK = 0 and BIM = 1 or MCL_1 = 0 and BCLXL = 0 and BIK = 1 or MCL_1 = 0 and BCLXL = 1 and BID = 1 or MCL_1 = 1 and BCLXL = 0 and BID = 1 or MCL_1 = 1 and BCLXL = 1 and BCL2 = 0 and BID = 1 or MCL_1 = 1 and BCLXL = 1 and BCL2 = 1 and BIK = 0 and BIM = 1 and BID = 1 or MCL_1 = 1 and BCLXL = 1 and BCL2 = 1 and BIK = 1 and BID = 1; otherwise 0
   inputs: MCL_1 (inhibits), BCLXL (inhibits), BCL2 (inhibits), BIK (activates), BIM (activates), BID (activates)
- BAX: level 1 if MCL_1 = 0 and BCLXL = 0 and BCL2 = 0 and BIK = 0 and BIM = 0 and BID = 1 or MCL_1 = 0 and BCLXL = 0 and BCL2 = 0 and BIK = 0 and BIM = 1 or MCL_1 = 0 and BCLXL = 0 and BCL2 = 0 and BIK = 1 or MCL_1 = 0 and BCLXL = 0 and BCL2 = 1 and BIM = 1 or MCL_1 = 0 and BCLXL = 1 and BIM = 1 or MCL_1 = 1 and BCLXL = 0 and BCL2 = 0 and BIK = 0 and BIM = 0 and BID = 1 or MCL_1 = 1 and BCLXL = 0 and BCL2 = 0 and BIK = 0 and BIM = 1 or MCL_1 = 1 and BCLXL = 0 and BCL2 = 0 and BIK = 1 or MCL_1 = 1 and BCLXL = 0 and BCL2 = 1 and BIM = 1 or MCL_1 = 1 and BCLXL = 1 and BCL2 = 0 and BIM = 1 or MCL_1 = 1 and BCLXL = 1 and BCL2 = 1 and BIK = 0 and BIM = 1 and BID = 1 or MCL_1 = 1 and BCLXL = 1 and BCL2 = 1 and BIK = 1 and BIM = 1; otherwise 0
   inputs: MCL_1 (inhibits), BCLXL (inhibits), BCL2 (inhibits), BIK (activates), BIM (activates), BID (activates)
- Cyto_C: level 1 if BAK = 0 and BAX = 1 or BAK = 1; otherwise 0
   inputs: BAK (activates), BAX (activates)
- SMAC: level 1 if BAK = 0 and BAX = 1 or BAK = 1; otherwise 0
   inputs: BAK (activates), BAX (activates)
- IAPs: level 1 if AKT_H = 0 and SMAC = 0 or AKT_H = 1; otherwise 0
   inputs: AKT_H (activates), SMAC (inhibits)
- Casp9: level 1 if Cyto_C = 0 and Casp3 = 1 or Cyto_C = 1 and IAPs = 0 or Cyto_C = 1 and IAPs = 1 and Casp3 = 1; otherwise 0
   inputs: Cyto_C (activates), IAPs (inhibits), Casp3 (activates)
- Casp3: level 1 if Casp8 = 0 and IAPs = 0 and Casp9 = 0 and Casp3 = 1 or Casp8 = 0 and IAPs = 0 and Casp9 = 1 or Casp8 = 0 and IAPs = 1 and Casp9 = 1 and Casp3 = 1 or Casp8 = 1 and IAPs = 0 or Casp8 = 1 and IAPs = 1 and Casp9 = 0 and Casp3 = 1 or Casp8 = 1 and IAPs = 1 and Casp9 = 1; otherwise 0
   inputs: Casp8 (activates), IAPs (inhibits), Casp9 (activates), Casp3 (activates)
- CAD: level 1 if Casp9 = 1 and Casp3 = 1; otherwise 0
   inputs: Casp9 (activates), Casp3 (activates)